Relations of Homo sapiens LINC02427 in Comparative Toxicogenomics Database, through Pathway Commons

LINC02427 is affected by S-(1,2-dichlorovinyl)-L-cysteine [PMID 35811015]; lipopolysaccharide [PMID 35811015].